MNXR174813: ATP phosphohydrolase (disaccharide-importing)

Reaction: beta-D-fructofuranosyl alpha-D-mannopyranoside 6(F)-phosphate (MNXM1914) [side 1] + H(+) (MNXM1) [side 1] + ADP (MNXM40333) [side 1] + phosphate (MNXM9) [side 1] = beta-D-fructofuranosyl alpha-D-mannopyranoside 6(F)-phosphate (MNXM1914) [side 2] + ATP (MNXM3) [side 1] + H2O (WATER) [side 1]
Mass and charge balanced. Transport between compartments.
Compounds:
- beta-D-fructofuranosyl alpha-D-mannopyranoside 6(F)-phosphate (MNXM1914; chebi:58870), C12H21O14P, charge -2, SMILES O=P([O-])([O-])OC[C@H]1O[C@@](CO)(O[C@H]2O[C@H](CO)[C@@H](O)[C@H](O)[C@@H]2O)[C@@H](O)[C@@H]1O
- H(+) (MNXM1; mnx:PROTON), H, charge 1, SMILES [H+]
- ADP (MNXM40333; chebi:456216), C10H12N5O10P2, charge -3, SMILES NC1=NC=NC2=C1N=CN2[C@@H]1O[C@H](COP(=O)([O-])OP(=O)([O-])[O-])[C@@H](O)[C@H]1O
- phosphate (MNXM9; chebi:43474), HO4P, charge -2, SMILES [H]OP(=O)([O-])[O-]
- ATP (MNXM3; chebi:30616), C10H12N5O13P3, charge -4, SMILES NC1=NC=NC2=C1N=CN2[C@@H]1O[C@H](COP(=O)([O-])OP(=O)([O-])OP(=O)([O-])[O-])[C@@H](O)[C@H]1O
- H2O (WATER; mnx:WATER), H2O, charge 0, SMILES [H]O[H]
EC numbers: 3.6.3.18 (Transferred entry: 7.5.2.2)

The same reaction in each source database:
- ModelSEED rxn18493 (ATP phosphohydrolase (disaccharide-importing); 3.6.3.18-RXN.ce.metaexp.CPD-10683_CPD-10683; oligosaccharide-transporting ATPase): H2O [inside] + ATP [inside] + Mannosylfructose 6-phosphate [outside] = ADP [inside] + Phosphate [inside] + H+ [inside] + Mannosylfructose 6-phosphate [inside]
